Source: MetaCyc pathway diagram

Processes:
1. glu + acetyl-CoA <=> coenzyme A + H+ + N-acetyl-L-glutamate
   catalysed by: ArgA (inhibited by O-[L-norvalyl-5]-isourea, Cd2+, arg, L-citrulline, Zn2+, Hg2+, L-indospicine, Cu2+); ArgJ; acetylglutamate synthase; Cgl2740
2. N-acetyl-L-glutamate + ATP <=> N-acetylglutamyl-phosphate + ADP
   catalysed by: acetylglutamate kinase / N-acetyl-γ-glutamyl-phosphate reductase; ArgB (inhibited by arg); ArgB
3. H+ + NADPH + N-acetylglutamyl-phosphate <=> phosphate + NADP+ + N-acetyl-L-glutamate 5-semialdehyde
   catalysed by: ArgC; acetylglutamate kinase / N-acetyl-γ-glutamyl-phosphate reductase; ArgC (inhibited by Fe2+, Zn2+, Ni2+, a sulfhydryl reagent, Mn2+, Cu2+)
4. N-acetyl-L-glutamate 5-semialdehyde + glu <=> N-acetyl-L-ornithine + 2-oxoglutarate
   catalysed by: GabT; AruC; ArgD (needs or is activated by PLP) (inhibited by Fe2+, a sulfhydryl reagent, Cu2+); acetylornithine aminotransferase; ArgD; AstC
5. glu + N-acetyl-L-ornithine => L-ornithine + N-acetyl-L-glutamate
   catalysed by: ArgJ; acetylornithine acetyltransferase
6. 2 ATP + H2O + hydrogencarbonate + gln => 2 H+ + carbamoyl phosphate + 2 ADP + phosphate + glu
   catalysed by: YJL130C (inhibited by UTP); carbamoyl-phosphate synthetase A (CarB, CarA) (needs or is activated by K+, Mg2+) (inhibited by tetraethylammonium, tris, Li+, arg, tetramethylammonium, triethanolamine); carbamoyl-phosphate synthetase P (pyrimidine-specific carbamoyl-phosphate synthetase (large subunit), pyrimidine-specific carbamoyl-phosphate synthetase (small subunit, glutaminase subunit)); carbamoyl phosphate synthetase (CarA, CarB) (needs or is activated by K+, Mg2+, ammonium, IMP, L-ornithine) (inhibited by L-2-amino-4-oxo-5-chloropentanoate, UMP, 6-diazo-5-oxo-norvaline, cyanate, acivicin, 6-diazo-5-oxonorleucine, L-azaserine); arginine-specific carbamoyl phosphate synthase (YJR109C, YOR303W); CAD protein
7. L-ornithine + carbamoyl phosphate <=> phosphate + L-citrulline + H+
   catalysed by: ArgF (inhibited by N-δ-(phosphonoacetyl)-L-ornithine, a sulfhydryl reagent, Zn2+); ornithine carbamoyltransferase; ArgF (inhibited by δ-N-(phosphonacetyl)-L-ornithine, 2-aminobutanoate, Zn2+, L-ornithine); ornithine carbamoyltransferase [mitochondrion]; ArgF; ArcB (needs or is activated by arg) (inhibited by CTP, GTP, ADP, UTP, phosphate, ATP, AMP); ArgI (inhibited by phosphate, L-norvaline, Zn2+, a sulfhydryl reagent, N-δ-(phosphonoacetyl)-L-ornithine); ArcB; OTCase (needs or is activated by 2-mercaptoethanol [mitochondrial matrix]) (inhibited by L-norvaline [mitochondrial matrix], Zn2+ [mitochondrial matrix], L-dithiothreitol [mitochondrial matrix])
8. ATP + asp + L-citrulline => L-arginino-succinate + AMP + diphosphate + H+
   catalysed by: arginosuccinate synthetase; argininosuccinate synthase (needs or is activated by Mg2+); ArgG
9. L-arginino-succinate <=> fumarate + arg
   catalysed by: ArgH; argininosuccinate lyase; ASAL; ArgH (needs or is activated by Co2+, Ni2+) (inhibited by a sulfhydryl reagent, Zn2+)

Pathway name: L-arginine biosynthesis II (acetyl cycle)

Identifier: ARGSYNBSUB-PWY
